glycine betaine(out) + Na(+)(out) = glycine betaine(in) + Na(+)(in)
Rhea reaction RHEA:72115

Left side:
- glycine betaine (outside): CHEBI:17750; formula C5H11NO2, charge 0; SMILES C[N+](C)(C)CC(=O)[O-]
- Na(+) [sodium(1+)] (outside): CHEBI:29101; formula Na, charge 1; SMILES [Na+]
Right side:
- glycine betaine (inside): CHEBI:17750; formula C5H11NO2, charge 0; SMILES C[N+](C)(C)CC(=O)[O-]
- Na(+) [sodium(1+)] (inside): CHEBI:29101; formula Na, charge 1; SMILES [Na+]
Reaction SMILES (left to right): C[N+](C)(C)CC(=O)[O-].[Na+]>>C[N+](C)(C)CC(=O)[O-].[Na+]
Status: approved, transport across a membrane, chemically balanced.
Cross-references: Reactome R-HSA-6797957.3

Enzymes curated in Swiss-Prot (7 proteins, 4 organisms):
- Homo sapiens (Human): SLC22A5, Organic cation/carnitine transporter 2 (O76082; experimental; PMID:10966938, PMID:33124720); SLC22A4, Solute carrier family 22 member 4 (Q9H015; physiological direction left-to-right; experimental; PMID:33124720)
- Mus musculus (Mouse): Slc22a5, Organic cation/carnitine transporter 2 (Q9Z0E8; by similarity); Slc22a4, Solute carrier family 22 member 4 (Q9Z306; physiological direction left-to-right; by similarity)
- Papio anubis (Olive baboon): SLC22A4, Solute carrier family 22 member 4 (A9CB25; physiological direction left-to-right; by similarity)
- Rattus norvegicus (Rat): Slc22a5, Organic cation/carnitine transporter 2 (O70594; by similarity); Slc22a4, Solute carrier family 22 member 4 (Q9R141; physiological direction left-to-right; by similarity)

Literature: PMID:33124720, PMID:10966938
